Curated chemical-gene interactions, Comparative Toxicogenomics Database
Organism: Homo sapiens

Effects on cell and tissue processes:
- [aristolochic acid I affects cellular metabolic process] which results in increased abundance of the compound, in Kidney, Cell Line (PMID 33212167)

Compound: amfonelic acid (MeSH C006486)
